Ortholog: transmembrane protein 39
KEGG ortholog K28439
Symbol: TMEM39

Functional classification:
  KEGG Orthology (KO) > Brite Hierarchies > Protein families: genetic information processing > Membrane trafficking
  Membrane trafficking > Endoplasmic reticulum (ER) - Golgi transport > Others > Others

Genes in model organisms:
  Homo sapiens (human): TMEM39B, TMEM39A
  Mus musculus (house mouse): Tmem39b, Tmem39a
  Drosophila melanogaster (fruit fly): CG13016
  Caenorhabditis elegans (nematode): tmem-39
  Rattus norvegicus (rat): Tmem39a, Tmem39b
  Danio rerio (zebrafish): tmem39a, tmem39b

Cross-references:
  TC: 9.B.385.1

References:
  Miao G et al. The ER-Localized Transmembrane Protein TMEM39A/SUSR2 Regulates Autophagy by Controlling the Trafficking of the PtdIns(4)P Phosphatase SAC1. Mol Cell 77:618-632.e5 (2020) PMID:31806350
  Zhang Z et al. The conserved transmembrane protein TMEM-39 coordinates with COPII to promote collagen secretion and regulate ER stress response. PLoS Genet 17:e1009317 (2021) PMID:33524011
